SUGP2: innate immunity interactions
Curated in InnateDB. Organism: Homo sapiens.

- RNF2 (RING1B) physically associates with SUGP2 (physical association). coimmunoprecipitation, epithelial cell, prostate gland, PMID 24457600